Reaction: H2O + 4-Methylumbelliferyl butyrate <-> Butanoate + 4-Methylumbelliferone (SABIO-RK)

Actinidia eriantha: carboxylesterase (EC 3.1.1.1), CXE1 (Q0ZPV7). Source: High-resolution crystal structure of plant carboxylesterase AeCXE1, from Actinidia eriantha, and its complex with a high-affinity inhibitor paraoxon (PMID 17256879).
  - 4-Methylumbelliferyl butyrate + H2O => 4-Methylumbelliferone + Butanoate; recombinant; pH 8, 25 °C; kcat/Km(4-Methylumbelliferyl butyrate) 6.04e+05 ± 4.8e+04 M^-1 s^-1, kcat 10.1 ± 0.5 s^-1, Km(4-Methylumbelliferyl butyrate) 1.67e-05 ± 2.1e-06 M
  - H2O + 4-Methylumbelliferyl butyrate => Butanoate + 4-Methylumbelliferone; inhibited by Dimethyl chlorophosphate
  - 4-Methylumbelliferyl butyrate + H2O => Butanoate + 4-Methylumbelliferone; inhibited by Paraoxon